TEN1 (SGD:S000004000)
Organism: Saccharomyces cerevisiae S288C
Type: Gene Ontology causal activity model

Annotated activities:
- TEN1 acts in telomere capping [genetic interaction: PMID 11230140]
- TEN1 acts in telomere maintenance via telomerase [genetic interaction: PMID 11230140]
- TEN1 acts in positive regulation of double-strand break repair via nonhomologous end joining [mutant phenotype: PMID 40675158]
- TEN1 acts in regulation of transcription by RNA polymerase II [mutant phenotype: PMID 31006804]
- TEN1 acts in negative regulation of telomere maintenance [mutant phenotype: PMID 19532124]
- TEN1 has single-stranded telomeric DNA binding [direct assay: PMID 17293872]
- TEN1 has transcription elongation factor activity [mutant phenotype: PMID 31006804]
- TEN1 has translation elongation factor binding [direct assay: PMID 31006804]
Other statements:
- TEN1 (part of CST complex) [physical interaction: PMID 11230140]